Reaction: H2O + O2 + D-Dopa <-> NH3 + H2O2 + 3,4-Dihydroxyphenylpyruvate (SABIO-RK)
MetaNetX Reaction: MNXR172748

Homo sapiens: D-amino-acid oxidase (EC 1.4.3.3), DAO (P14920). Source: Structural basis of D-DOPA oxidation by D-amino acid oxidase: alternative pathway for dopamine biosynthesis (PMID 17303072).
  D-Dopa + O2 + H2O => H2O2 + 3,4-Dihydroxyphenylpyruvate + NH3; cofactor FAD; recombinant; pH 8.3, 25 °C; concentration(unknown compound) 0.0028 mg/ml, concentration(D-Dopa) 0 to 0.1 M, concentration(FAD) 5e-05 M, kcat 21.67 s^-1, Km(D-Dopa) 0.0015 M, kcat/Km(D-Dopa) 1.4e+04 M^-1 s^-1
  D-Dopa + O2 + H2O => 3,4-Dihydroxyphenylpyruvate + NH3 + H2O2; cofactor FAD; rate law Substrate inhibition; recombinant; pH 8.3, 25 °C; concentration(FAD) 5e-05 M, Ki(D-Dopa) 0.0005 M, concentration(unknown compound) 0.0028 mg/ml, concentration(D-Dopa) 0 to 0.1 M